Reaction: Acceptor + (S)-Reticuline <-> Reduced acceptor + 1,2-Dehydroreticuline (SABIO-RK)
Pathways: Biosynthesis of secondary metabolites; Isoquinoline alkaloid biosynthesis; Metabolic pathways
KEGG Reaction: R03833